SBML model, repository sybila/biodivine-boolean-models: Human Gonadal Sex Determination

Publication: PMID 26573569

BACKGROUND: Gonadal sex determination (GSD) in humans is a complex biological process that takes place in early stages of embryonic development when the bipotential gonadal primordium (BGP) differentiates towards testes or ovaries. This decision is directed by one of two distinct pathways embedded in a GSD network activated in a population of coelomic epithelial cells, the Sertoli progenitor cells (SPC) and the granulosa progenitor cells (GPC). In males, the pathway is activated when the Sex-Determining Region Y (SRY) gene starts to be expressed, whereas in females the WNT4/ β-catenin pathway promotes the differentiation of the GPCs towards ovaries. The interactions and dynamics of the elements that constitute the GSD network are poorly understood, thus our group is interested in inferring the general architecture of this network as well as modeling the dynamic behavior of a set of genes associated to this process under wild-type and mutant conditions. METHODS: We reconstructed the regulatory network of GSD with a set of genes directly associated with the process of differentiation from SPC and GPC towards Sertoli and granulosa cells, respectively. These genes are experimentally well-characterized and the effects of their deficiency have been clinically reported. We modeled this GSD network as a synchronous Boolean network model (BNM) and characterized its attractors under wild-type and mutant conditions. RESULTS: Three attractors with a clear biological meaning were found; one of them corresponding to the currently known gene expression pattern of Sertoli cells, the second correlating to the granulosa cells and, the third resembling a disgenetic gonad. CONCLUSIONS: The BNM of GSD that we present summarizes the experimental data on the pathways for Sertoli and granulosa establishment and sheds light on the overall behavior of a population of cells that differentiate within the developing gonad. With this model we propose a set of regulatory interactions needed to activate either the SRY or the WNT4/ β-catenin pathway as well as their downstream targets, which are critical for further sex differentiation. In addition, we observed a pattern of altered regulatory interactions and their dynamics that lead to some disorders of sex development (DSD).

Compartments: cytosol

Species
- SRY: symbol S_1; initial 0; levels 0-1. Sex-determining Region Y gene Gene: SRY UniProt ID: Q05066 Gene ID: 6736
- RSPO1: symbol S_2; initial 0; levels 0-1. R-spondin-1 Gene: RSPO1 UniProt ID: Q2MKA7 Gene ID: 284654
- FGF9: symbol S_3; initial 0; levels 0-1. Fibroblast growth factor 9 Gene: FGF9 UniProt ID: P31371 Gene ID: 2254
- PGD2: symbol S_4; initial 0; levels 0-1. Prostaglandin D₂
- WT1mKTS: symbol S_5; initial 0; levels 0-1. Wilms tumor protein -KTS isoform Gene: WT1 UniProt ID: P19544 Gene ID: 7490
- GATA4: symbol S_6; initial 0; levels 0-1. Transcription factor GATA-4 Gene: GATA4 UniProt ID: P43694 Gene ID: 2626
- WNT4: symbol S_7; initial 0; levels 0-1. Protein Wnt-4 Gene: WNT4 UniProt ID: P56705 Gene ID: 54361
- UGR: symbol S_8; initial 0; levels 0-1. urogenital ridge This node encompasses the following genes: LHX1, LHX9, EMX2, PAX2 and, PAX8
- DMRT1: symbol S_9; initial 0; levels 0-1. Doublesex- and mab-3-related transcription factor 1 Gene: DMRT1 UniProt ID: Q9Y5R6 Gene ID: 1761
- FOXL2: symbol S_10; initial 0; levels 0-1. Forkhead box protein L2 Gene: FOXL2 UniProt ID: P58012 Gene ID: 668
- WT1pKTS: symbol S_11; initial 0; levels 0-1. Wilms tumor protein +KTS isoform Gene: WT1 UniProt ID: P19544 Gene ID: 7490
- DKK1: symbol S_12; initial 0; levels 0-1. Dickkopf-related protein 1 Gene: DKK1 UniProt ID: O94907 Gene ID: 22943
- NR5A1: symbol S_13; initial 0; levels 0-1. Steroidogenic factor 1 Gene: NR5A1 UniProt ID: Q13285 Gene ID: 2516
- CTNNB1: symbol S_14; initial 0; levels 0-1. Catenin beta-1 Gene: CTNNB1 UniProt ID: P35222 Gene ID: 1499
- CBX2: symbol S_15; initial 0; levels 0-1. Chromobox protein homolog 2 Gene: CBX2 UniProt ID: Q14781 Gene ID: 84733
- NR0B1: symbol S_16; initial 0; levels 0-1. Nuclear receptor subfamily 0 group B member 1 Gene: NR0B1 UniProt ID: P51843 Gene ID: 190
- AMH: symbol S_17; initial 0; levels 0-1. Muellerian-inhibiting factor Gene: AMH UniProt ID: P03971 Gene ID: 268
- SOX9: symbol S_18; initial 0; levels 0-1. Transcription factor SOX-9 Gene: SOX9 UniProt ID: P48436 Gene ID: 6662
- DHH: symbol S_19; initial 0; levels 0-1. Desert hedgehog protein Gene: DHH UniProt ID: O43323 Gene ID: 50846

Logical rules
- SRY: level 1 if S_6 = 1 and S_13 = 1 and S_15 = 1 and S_11 = 1 and not (S_14 = 1) or S_18 = 1 and not (S_14 = 1) or S_1 = 1 and not (S_14 = 1) or S_15 = 1 and S_13 = 1 and S_5 = 1 and not (S_14 = 1); otherwise 0
   inputs: NR5A1 (activates), WT1mKTS (activates), CTNNB1 (inhibits), GATA4 (activates), CBX2 (activates), SOX9 (activates), WT1pKTS (activates), SRY (activates)
   SRY activates SRY. CBX2 wtih NR5A1 and WT1mKTS activates SRY. SOX9 activates SRY. GATA4 with CBX2, NRA1, and WT1pKTS activates SRY. CTNNB1 inhibits SRY.
- RSPO1: level 1 if S_7 = 1 and not (S_12 = 1) or S_14 = 1 and not (S_12 = 1); otherwise 0
   inputs: WNT4 (activates), CTNNB1 (activates), DKK1 (inhibits)
   DKK1 inhibits RSPO1. CTNNB1 and WNT4 activate RSPO1.
- FGF9: level 1 if S_18 = 1 and not (S_7 = 1); otherwise 0
   inputs: WNT4 (inhibits), SOX9 (activates)
   SOX9 activates FGF9. WNT4 inhibits FGF9.
- PGD2: level 1 if S_18 = 1; otherwise 0
   inputs: SOX9 (activates)
   SOX9 activates PGD2.
- WT1mKTS: level 1 if S_8 = 1 or S_6 = 1; otherwise 0
   inputs: GATA4 (activates), UGR (activates)
   GATA4 activates WT1mKTS. UGR activates WT1mKTS.
- GATA4: level 1 if S_7 = 1 or S_1 = 1 or S_13 = 1 or S_8 = 1; otherwise 0
   inputs: NR5A1 (activates), WNT4 (activates), UGR (activates), SRY (activates)
   WNT4 activates GATA. UGR activates GATA4. SRY activates GATA4. NR5A1 activates GATA4.
- WNT4: level 1 if S_16 = 1 and not (S_12 = 1 or S_3 = 1) or S_14 = 1 and not (S_12 = 1 or S_3 = 1) or S_6 = 1 and not (S_12 = 1 or S_3 = 1) or S_2 = 1 and not (S_12 = 1 or S_3 = 1); otherwise 0
   inputs: GATA4 (activates), DKK1 (inhibits), CTNNB1 (activates), NR0B1 (activates), RSPO1 (activates), FGF9 (inhibits)
   GATA4 activates WNT4. NR0B1 activates WNT4. RSPO1 activates WNT4. FGF9 inhibits WNT4. DKK1 inhibits WNT4. CTNNB1 activates WNT4.
- UGR: level 1 if S_8 = 1 and not (S_13 = 1 or S_7 = 1); otherwise 0
   inputs: NR5A1 (inhibits), WNT4 (inhibits), UGR (activates)
   UGR activates UGR. NR5A1 and WNT4 inhibit UGR.
- DMRT1: level 1 if S_1 = 1 and not (S_10 = 1) or S_18 = 1 and not (S_10 = 1); otherwise 0
   inputs: SOX9 (activates), SRY (activates), FOXL2 (inhibits)
   SOX9 and SRY are activators for DMRT1. FOXL2 inhibits DMRT1.
- FOXL2: level 1 if S_7 = 1 and S_14 = 1 and not (S_9 = 1 or S_18 = 1); otherwise 0
   inputs: WNT4 (activates), CTNNB1 (activates), DMRT1 (inhibits), SOX9 (inhibits)
   SOX9 inhibits FOXL2. DMRT1 inhibits FOXL2. WNT4 with CTNNB1 activates FOXL2.
- WT1pKTS: level 1 if S_6 = 1 and not (S_7 = 1 and S_14 = 1) or S_8 = 1 and not (S_7 = 1 and S_14 = 1); otherwise 0
   inputs: WNT4 (inhibits), CTNNB1 (activates), GATA4 (activates), UGR (activates)
   WNT4 with CTNNB1 inhibits WT1pKTS. UGR activates WT1pKTS. GATA4 activates WT1pKTS.
- DKK1: level 1 if S_18 = 1 or S_1 = 1; otherwise 0
   inputs: SOX9 (activates), SRY (activates)
   SOX9 and SRY are predicted activators for DKK1.
- NR5A1: level 1 if S_5 = 1 and not (S_16 = 1 and S_7 = 1) or S_8 = 1 and not (S_16 = 1 and S_7 = 1) or S_6 = 1 and not (S_16 = 1 and S_7 = 1) or S_15 = 1 and not (S_16 = 1 and S_7 = 1); otherwise 0
   inputs: WT1mKTS (activates), GATA4 (activates), WNT4 (activates), CBX2 (activates), UGR (activates), NR0B1 (inhibits)
   CBX2 activates NR5A1. NR0B1 with WNT4 inhibits NR5A1. WT1mKTS activates NR5A1. UGR activates NR5A1. GATA4 activates NR5A1.
- CTNNB1: level 1 if S_2 = 1 and not (S_1 = 1 or S_18 = 1 and S_17 = 1) or S_7 = 1 and not (S_1 = 1 or S_18 = 1 and S_17 = 1); otherwise 0
   inputs: WNT4 (activates), SOX9 (inhibits), AMH (activates), RSPO1 (activates), SRY (inhibits)
   SOX9 with AMH inhibits CTNNB1. RSPO1 and WNT4 activate CTNNB1. AMH is a predicted activator for CTNNB1. SRY inhibits CTNNB1.
- CBX2: level 1 if S_8 = 1 and not (S_16 = 1 and S_7 = 1 and S_14 = 1); otherwise 0
   inputs: WNT4 (activates), CTNNB1 (activates), UGR (activates), NR0B1 (inhibits)
   NR0B1 with CTNNB1 and WNT4 inhibits CBX2. UGR activatesCBX2.
- NR0B1: level 1 if S_5 = 1 and not (S_13 = 1 and S_18 = 1) or S_7 = 1 and S_14 = 1 and not (S_13 = 1 and S_18 = 1); otherwise 0
   inputs: WT1mKTS (activates), NR5A1 (inhibits), WNT4 (activates), CTNNB1 (activates), SOX9 (activates)
   NR5A1 with SOX9 inhibits NR0B1. WT1mKTS activates NR0B1. WNT4 with CTNNB1 activates NR0B1.
- AMH: level 1 if S_18 = 1 and (S_13 = 1 and S_5 = 1 and S_6 = 1 or S_13 = 1 and S_6 = 1) and not (S_16 = 1 and S_14 = 1); otherwise 0
   inputs: NR5A1 (activates), WT1mKTS (activates), GATA4 (activates), CTNNB1 (activates), SOX9 (activates), NR0B1 (inhibits)
   SOX9 with GATA4 and NR5A1 or GATA4 and NR5A1 and WT1mKTs activates AMH. NROB1 with CTNNB1 inhibits AMH.
- SOX9: level 1 if S_15 = 1 and S_1 = 1 and not (S_10 = 1 or S_7 = 1 or S_14 = 1) or S_1 = 1 and not (S_10 = 1 or S_7 = 1 or S_14 = 1) or S_4 = 1 and not (S_10 = 1 or S_7 = 1 or S_14 = 1) or S_6 = 1 and S_13 = 1 and S_1 = 1 and not (S_10 = 1 or S_7 = 1 or S_14 = 1) or S_3 = 1 and S_18 = 1 and not (S_10 = 1 or S_7 = 1 or S_14 = 1); otherwise 0
   inputs: NR5A1 (activates), GATA4 (activates), WNT4 (inhibits), CTNNB1 (inhibits), CBX2 (activates), SOX9 (activates), SRY (activates), PGD2 (activates), FGF9 (activates), FOXL2 (inhibits)
   CBX2 with SRY activates SOX9. FGF9 with SOX9 activates SOX9. CTNNB1, FOXL2, and WNT4 inhibit SOX9. GATA4 with NR5A1 and SRY activates SOX9. PGD2 activates SOX9.
- DHH: level 1 if S_18 = 1; otherwise 0
   inputs: SOX9 (activates)
   SOX9 activates DHH.